Curated chemical-gene interactions, Comparative Toxicogenomics Database
Organism: Mus musculus

Effects on cell and tissue processes:
- [methylone affects alkane biosynthetic process] which results in decreased abundance of the compound, in Hepatocytes, Cells, Cultured, Extracellular Space (PMID 31494693)

Compound: n-dodecane (MeSH C007548)
